YOR238W (SGD:S000005764)
Organism: Saccharomyces cerevisiae S288C
Type: Gene Ontology causal activity model

Annotated activities:
- YOR238W has no recorded molecular function [GO_REF:0000015]
- YOR238W has no recorded biological process [GO_REF:0000015]
Other statements:
- YOR238W (located in cytoplasm) [PMID 14562095]